Pathway figure: MiRNA model for the molecular pathogenesis of recurrent ovarian cancer
Paper: Potential role of miR-9 and miR-223 in recurrent ovarian cancer. Alexandros Laios, et al. Mol Cancer. 2008;7:35-35. PMC2383925, F9
Possible Homo sapiens genes, matched automatically to the figure's text: MMP9, USF2, KRAS, EGF, FGFR2, BCL2, BRAF
Possible Mus musculus genes, matched automatically to the figure's text: Mmp9, Usf2, Kras, Egf, Fgfr2, Bcl2, Braf

Caption: A miRNA model for the molecular pathogenesis of recurrent ovarian cancer. Based on integrated transcriptome and miRNA analysis, we identified a "recurrent metastatic signature" comprised top dysregulated miRNAs, miR-9 (down) and miR-223 (up) that correlate with our previous transcriptome findings. miR-9 appears to be a tumour suppressor gene and when downregulated, it can lead to drug resistance. miR-223 can act either as oncogene or tumour suppressor gene. Genes highlighted in red were previously identified in our transcriptome study. Genes in blue have been well characterised in ovarian cancer. FGF signalling pathway appears to be commonly shared between our identified miRNAs.
